# HOXB7 (homeobox B7)

Organism: Homo sapiens
Source: CollecTRI2
Regulator class: DNA-binding transcription factor
Content: signed links from curated resources and from text mining of abstracts (ExTRI2); counts in brackets are statements of an increase or a decrease

Activated targets (31):
- AKT1 (AKT serine/threonine kinase 1): ExTRI2 (4 up, 0 down); PMID 27901487, 27983923, 26968988, 21474578
- ANGPT2 (angiopoietin 2): ExTRI2; PMID 11522651, 16862184
- BCL2 (BCL2 apoptosis regulator): ExTRI2 (2 up, 0 down); PMID 27834359, 24088503
- BGLAP (bone gamma-carboxyglutamate protein): ExTRI2; PMID 26379836
- COL1A2 (collagen type I alpha 2 chain): ExTRI2; PMID 26379836
- CXCL8 (C-X-C motif chemokine ligand 8): ExTRI2; PMID 11522651
- EGFR (epidermal growth factor receptor): ExTRI2, TRRUST (3 up, 0 down); PMID 21690342, 26697525
- EPCAM (epithelial cell adhesion molecule): ExTRI2; PMID 28646927
- ERBB2 (erb-b2 receptor tyrosine kinase 2): ExTRI2 (4 up, 0 down); PMID 26180042, 26697525
- FGF2 (fibroblast growth factor 2): ExTRI2, TRRUST, GOA, SIGNOR, GEREDB, DoRothEA_A (19 up, 0 down); PMID 21183939, 8756643, 9681827, 30537478, 18378073, 28454092, 34454577, 20480203 and 2 more
- MMP2 (matrix metallopeptidase 2): ExTRI2, TRRUST (5 up, 0 down); PMID 21183939, 30664713, 26403398, 28677742
- MMP7 (matrix metallopeptidase 7): ExTRI2; PMID 28677742
- MMP9 (matrix metallopeptidase 9): ExTRI2 (2 up, 0 down); PMID 30664713
- MYH6 (myosin heavy chain 6): ExTRI2; PMID 8541217
- NANOG (Nanog homeobox): ExTRI2; PMID 28646927
- PBX2 (PBX homeobox 2): ExTRI2; PMID 18378073
- PDGFA (platelet derived growth factor subunit A): ExTRI2, TRRUST (2 up, 0 down); PMID 21183939
- PRKDC (protein kinase, DNA-activated, catalytic subunit): ExTRI2; PMID 31568655
- RUNX2 (RUNX family transcription factor 2): ExTRI2 (3 up, 0 down); PMID 26379836
- SCAP (SREBF chaperone): ExTRI2; PMID 26379836
- SMAD3 (SMAD family member 3): ExTRI2; PMID 26403398
- SNAI2 (snail family transcriptional repressor 2): ExTRI2 (2 up, 0 down); PMID 28646927
- SPARC (secreted protein acidic and cysteine rich): ExTRI2; PMID 26379836
- TGFB1 (transforming growth factor beta 1): ExTRI2 (2 up, 0 down); PMID 26403398, 22733796
- TGFB2 (transforming growth factor beta 2): ExTRI2 (2 up, 0 down); PMID 25542862
- TNFRSF11B (TNF receptor superfamily member 11b): GEREDB; PMID 16405960
- TP63 (tumor protein p63): ExTRI2; PMID 23449535
- VEGFA (vascular endothelial growth factor A): ExTRI2, TRRUST (6 up, 0 down); PMID 21183939, 30664713, 26403398, 11522651, 23861821
- WNT5A (Wnt family member 5A): ExTRI2, TRRUST (2 up, 0 down); PMID 21183939
- XRCC5 (X-ray repair cross complementing 5): ExTRI2; PMID 31568655
- XRCC6 (X-ray repair cross complementing 6): ExTRI2; PMID 31568655

Repressed targets (16):
- AQP3 (aquaporin 3 (Gill blood group)): ExTRI2; PMID 18177851, 26377795
- BAX (BCL2 associated X, apoptosis regulator): ExTRI2 (1 up, 1 down); PMID 24088503, 27834359
- CCND1 (cyclin D1): ExTRI2, TRRUST (3 up, 1 down); PMID 21474578, 24088503
- CDKN1B (cyclin dependent kinase inhibitor 1B): ExTRI2, TRRUST (0 up, 3 down); PMID 21474578
- CDKN3 (cyclin dependent kinase inhibitor 3): ExTRI2; PMID 30537478
- CTNNB1 (catenin beta 1): ExTRI2; PMID 31103063
- DAPK1 (death associated protein kinase 1): ExTRI2, TRRUST (0 up, 2 down); PMID 17540169
- DCTN6 (dynactin subunit 6): ExTRI2; PMID 30537478
- DKK1 (dickkopf Wnt signaling pathway inhibitor 1): ExTRI2 (0 up, 3 down); PMID 31103063
- FOS (Fos proto-oncogene, AP-1 transcription factor subunit): ExTRI2; PMID 23400877
- IFT140 (intraflagellar transport 140): ExTRI2; PMID 22282595
- KLF12 (KLF transcription factor 12): ExTRI2; PMID 29475398
- PBX1 (PBX homeobox 1): ExTRI2; PMID 18378073
- PTEN (phosphatase and tensin homolog): ExTRI2; PMID 26968988
- THBS2 (thrombospondin 2): TRRUST; PMID 21183939
- WNT1 (Wnt family member 1): ExTRI2 (0 up, 2 down); PMID 31103063

Targets with no sign in the literature, given a positive sign by the database's default rules (9):
- AQP2 (aquaporin 2): ExTRI2; PMID 26984885
- CTNND2 (catenin delta 2): ExTRI2; PMID 26014856
- LIN28B (lin-28 RNA binding posttranscriptional regulator B): ExTRI2; PMID 29576613
- HOXB8 (homeobox B8): ExTRI2; PMID 1353046
- HOXB9 (homeobox B9): ExTRI2; PMID 1353046
- PKNOX1 (PBX/knotted 1 homeobox 1): ExTRI2; PMID 18378073
- CDH1 (cadherin 1): ExTRI2; PMID 34680970
- DLG1 (discs large MAGUK scaffold protein 1): ExTRI2; PMID 24699546
- SCGB1D2 (secretoglobin family 1D member 2): ExTRI2; PMID 26014856
